Pathway figure: Cell death pathways triggered by RNA sensors
Paper: Nucleic Acid Sensors and Programmed Cell Death. Jonathan Maelfait, et al. J Mol Biol. 2020 Jan 17;432(2):552-568. PMC7322524, F2
Candidate Homo sapiens genes, from OCR of the figure and alias matching: MLKL, KL, ZBP1, MAVS, BAX, TBK1, RIPK3, IRF3, RIPK1, TLR3, FADD

Caption: Cell death pathways triggered by RNA sensors. (A) The RLRs RIG-I and MDA5 recognize 5′ di- or triphosphorylated short stretches of base-paired RNA and long complex dsRNA, respectively. Stimulation of RIG-I and MDA5 exposes their CARDs, which interact with the CARD of MAVS. MAVS forms a multimeric complex localized at the mitochondria, from where two distinct signaling pathways diverge. One complex contains the kinase TBK1, which phosphorylates and activates the IRF3 transcription factor, which in turn controls expression type I IFN. MAVS also stimulates the activation of the proinflammatory transcription factor NF-κB. A second complex forms with TRAF2, TRAF6, and LUBAC and activates the RLR-induced IRF3 mediated pathway of apoptosis (RIPA). LUBAC adds linear ubiquitin chains onto IRF3, which activates the proapoptotic protein Bax. This leads to leakage of cytochrome c out of the mitochondria. Cytochrome c binds to and activates the proapoptotic protein Apaf-1, which induces the cleavage of the proenzyme of caspase-9 into the active form. (B) ZBP1 contains two N-terminal Z-nucleic acid binding domains (Zα1 and Zα2) through which it binds to Z-form dsRNA (Z-RNA). On activation, ZBP1 interacts with RIPK3 via homotypic RHIM interactions. ZBP1 contains two tandem RHIMs (RHIM-A and RHIM-B), of which only RHIM-A is required for this interaction. RIPK3 then phosphorylates MLKL, which on oligomerization triggers necroptosis by inducing permeabilization of the cell membrane. In cells infected with IAV, RIPK3 also associates with RIPK1. RIPK1 contains a death domain (DD) through which it recruits FADD. FADD associates with caspase-8 through death-effector domain (DED) interactions leading to caspase-8 activation and apoptosis. In macrophages, ZBP1-mediated necroptosis or apoptosis triggers the formation of a caspase-1 inflammasome leading to maturation of IL-1β. ZBP1 can also induce NF-κB activation and this requires RIPK1 or RIPK3. The RHIM of RIPK1 prevents ZBP1-mediated necroptosis during development and in keratinocytes. The mechanism through which RIPK1 prevents such “spontaneous” ZBP1 activation is unknown. (C) TLR3 is expressed on the cell surface (not shown) and in endosomes. The ligand-binding domain of TLR3 faces the endosomal lumen and binds to dsRNA. TLR3 signals via TRIF that contains a RHIM, allowing recruitment of RIPK1 and RIPK3. Interactions with RIPK1 stimulate NF-κB activation and proinflammatory gene expression. TRIF also signals via TBK1 and IRF3 promoting type I IFN gene expression. RIPK1 can also associate with FADD and caspase-8 to induce apoptosis. Active caspase-8 can directly cleave pro-IL1β into its biologically active form in TLR3-stimulated macrophages. When caspase-8 activation is compromised, RIPK3 is recruited to TRIF and induces necroptosis by activating MLKL, independently of RIPK1.
